Caption: After being produced by E. coli, indole is sensed by LeYC36. Then, indole is involved in the QseC/QseB-LekdpXFABC regulatory pathway to enhance the potassium ion import. The productions of O-antigenic polysaccharides and antimicrobial compounds are promoted by indole. Moreover, the signal collaboration of indole and DSFs existed. DSFs can inhibit the effect of indole.
Paper: Novel indole-mediated potassium ion import system confers a survival advantage to the Xanthomonadaceae family. Yuxiang Zhu, et al. ISME J. 2022 Jul;16(7):1717-1729. PMC9213462, F7
Pathway figure: Indole-mediated potassium ion uptake signaling pathway
